# 1-Methylpyrrolinium + Benzoate <=> Cocaine
KEGG reaction R06727

## Equation
1-Methylpyrrolinium + Benzoate <=> Cocaine

## Compounds
* Benzoate (C00180, C7H6O2)
* Cocaine (C01416, C17H21NO4)
* 1-Methylpyrrolinium (C06178, C5H10N)

## Substrate-product pairs
* Cocaine / 1-Methylpyrrolinium (RC01586)

## Comment
* enzyme not yet characterized
